DHEAS signalling
Organism: Homo sapiens
Source: CellChatDB v2

Ligand -> receptor pairs (+ joins subunits):
1. DHEAS (made or released through SULT1E1) -> PPARA (non-protein signaling)
2. DHEAS (made or released through SULT1E1) -> PPARD (non-protein signaling)
3. DHEAS (made or released through SULT1E1) -> PPARG (non-protein signaling)
4. DHEAS (made or released through SULT2A1) -> PPARA (non-protein signaling)
5. DHEAS (made or released through SULT2A1) -> PPARD (non-protein signaling)
6. DHEAS (made or released through SULT2A1) -> PPARG (non-protein signaling)
7. DHEAS (made or released through SULT1A1) -> PPARA (non-protein signaling)
8. DHEAS (made or released through SULT1A1) -> PPARD (non-protein signaling)
9. DHEAS (made or released through SULT1A1) -> PPARG (non-protein signaling)

Ligand-side genes: SULT1A1 (Sulfotransferase 1A1); SULT1E1 (Sulfotransferase 1E1); SULT2A1 (Sulfotransferase 2A1)
Receptor genes: PPARA (Peroxisome proliferator-activated receptor alpha); PPARD (Peroxisome proliferator-activated receptor delta); PPARG (Peroxisome proliferator-activated receptor gamma)